Caption: Visualization of the pyruvate metabolism before and during H2 production. Green color represents metabolites/pathways present during the aerobic state; red color represents metabolites/pathways present during the anaerobic state, yellow color represents pathways occurring in both states. Blue arrows symbolize acetate uptake and feeding. AAT, alanine aminotransferase; ACC, acetyl-CoA carboxylase; AcDH, acetaldehyde dehydrogenase; ACK, acetate kinase; ADH, alcohol dehydrogenase; DXS, 1-deoxy-d-xylulose-5-phosphate synthase; GAP, glyceraldehyde-3-phosphate; Fd, ferredoxin; HYDA1 and HYDA2, hydrogenases; NDH, NAD(P)H dehydrogenase; PDC, pyruvate decarboxylase; PDH, pyruvate dehydrogenase complex; PFL, pyruvate formate lyase; PFR, pyruvate ferredoxin oxidoreductase; PPP, pentose phosphate pathway; PQ, plastochinon pool; and TCA cycle, citric acid cycle.
Paper: The Interplay of Proton, Electron, and Metabolite Supply for Photosynthetic H2 Production in Chlamydomonas reinhardtii. Anja Doebbe, et al. J Biol Chem. 2010 Sep 24;285(39):30247-30260. PMC2943295, F11
Pathway figure: Visualization of the pyruvate metabolism before and during H2 production
